Reaction: PMF [side 1] + Nucleosides [side 1] = PMF [side 2] + Nucleosides [side 2]
Mass and charge balanced. Transport between compartments.
Compounds:
- PMF (MNXM01; mnx:PMF), H, charge 1, SMILES [H+]
- Nucleosides (MNXM96970; seedM:cpd27688), C5H8O3*2, charge 0, SMILES [*][C@@H]1[C@H](O)[C@@H](CO)O[C@H]1[*]

The same reaction in each source database:
- ModelSEED: H+ [outside] + Nucleosides [outside] = H+ [inside] + Nucleosides [inside]

Names: TRANS-RXN-108.cp; nucleoside:proton symport

Source identifiers: ModelSEED rxn29031
MetaNetX MNXR178639
